CLUH (KIAA0664)
Signalling relations curated in SPIKE. Organism: Homo sapiens.

- Interacts with: CELSR3 (Y2H) [PMID 17145710]